# C1a-C2b:*-C2b:C5a-C5a
KEGG reaction class RC00936 (atom-type changes at the reaction centre, the different atoms and the matched atoms)

Substrate-product pairs
Pyruvate / (3E)-4-(2-Carboxyphenyl)-2-oxobut-3-enoate
Pyruvate / trans-o-Hydroxybenzylidenepyruvate
Pyruvate / cis-4-(1'-Hydroxynaphth-2'-yl)-2-oxobut-3-enoate
Pyruvate / 2-Hydroxy-3-methylbenzalpyruvate
Pyruvate / 2-Hydroxy-3-carboxybenzalpyruvate
Pyruvate / 2-Hydroxy-4-hydroxymethylbenzalpyruvate
Pyruvate / (3Z)-4-(2-Carboxyphenyl)-2-oxobut-3-enoate
Pyruvate / (Z)-4-(2-Hydroxy-5-sulfonatophenyl)-2-oxo-3-butenoate
Pyruvate / 4-(3-Hydroxy-2-naphthyl)-2-oxobut-3-enoic acid
Acetyl-CoA / p-Coumaroyl-CoA

Reactions
(3E)-4-(2-Carboxyphenyl)-2-oxobut-3-enoate + H2O <=> 2-Carboxybenzaldehyde + Pyruvate (R03465)
Salicylaldehyde + Pyruvate <=> trans-o-Hydroxybenzylidenepyruvate + H2O (R05136)
cis-4-(1'-Hydroxynaphth-2'-yl)-2-oxobut-3-enoate + H2O <=> 1-Hydroxy-2-naphthaldehyde + Pyruvate (R05648)
2-Hydroxy-3-methylbenzalpyruvate + H2O <=> 3-Methylsalicylaldehyde + Pyruvate (R06913)
2-Hydroxy-3-carboxybenzalpyruvate + H2O <=> 3-Formylsalicylic acid + Pyruvate (R06923)
2-Hydroxy-4-hydroxymethylbenzalpyruvate + H2O <=> 4-Hydroxymethylsalicylaldehyde + Pyruvate (R06934)
(Z)-4-(2-Hydroxy-5-sulfonatophenyl)-2-oxo-3-butenoate + 2 H2O <=> 5-Sulfosalicylate + Pyruvate (R07685)
4-(3-Hydroxy-2-naphthyl)-2-oxobut-3-enoic acid + 2 H2O <=> 3-Hydroxy-2-naphthoate + Pyruvate (R07692)
(3Z)-4-(2-Carboxyphenyl)-2-oxobut-3-enoate + H2O <=> 2-Carboxybenzaldehyde + Pyruvate (R07713)
p-Coumaroyl-CoA + CoA + NAD+ + H2O <=> 4-Hydroxybenzoyl-CoA + Acetyl-CoA + NADH + H+ (R08767)

Orthologs
hydratase-aldolase [EC:4.1.2.-] (K11946)
4-(2-carboxyphenyl)-2-oxobut-3-enoate aldolase [EC:4.1.2.34] (K11949)
trans-o-hydroxybenzylidenepyruvate hydratase-aldolase [EC:4.1.2.45] (K14585)
